Fosfomycin
Homo sapiens, Comparative Toxicogenomics Database, MeSH D005578

Fosfomycin results in decreased expression of protein:
- CRP (PMID 12680319)
